# BAZ1B
Type: protein
Organism: Homo sapiens
Identifier: Q9UIG0
Protein name: Tyrosine-protein kinase BAZ1B

Curated causal relations that act on it:
1. MAPK14 (Mitogen-activated protein kinase 14) up-regulates BAZ1B by phosphorylation at Ser158 (KSDGACDsPSSDKEN).
  Evidence (PMID 19776015; Homo sapiens): Moreover, this region (wac domain) was also phosphorylated by recombinant proteins of p38_? And jnk2_? But not by akt1
2. MAPK3 (Mitogen-activated protein kinase 3) up-regulates BAZ1B by phosphorylation at Ser158 (KSDGACDsPSSDKEN).
  Evidence (PMID 19776015; Homo sapiens): Wstf, a specific component of two chromatin remodeling complexes (swi/snf-type winac and iswi-type wich), was phosphorylated by the stimulation of mapk cascades in vitro and in vivo. Ser-158 residue in the wac (wstf/acf1/cbpq46) domain, located close to the n terminus of wstf, was identified as a major phosphorylation target
3. MAPK9 (Mitogen-activated protein kinase 9) up-regulates BAZ1B by phosphorylation at Ser158 (KSDGACDsPSSDKEN).
  Evidence (PMID 19776015; Homo sapiens): Wstf, a specific component of two chromatin remodeling complexes (swi/snf-type winac and iswi-type wich), was phosphorylated by the stimulation of mapk cascades in vitro and in vivo. Ser-158 residue in the wac (wstf/acf1/cbpq46) domain, located close to the n terminus of wstf, was identified as a major phosphorylation target